Automatic matches of the figure's words to Homo sapiens gene names (unchecked): PINK1, NLRP3, UCP1, ATG7, ATG12, ATG5
Automatic matches of the figure's words to Mus musculus gene names (unchecked): Pink1, Nlrp3, Ucp1, Atg7, Atg12, Atg5

Caption: The Yin-yang roles of mitophagy in obesity. PTEN-induced putative kinase 1 (Pink1) deficiency activates nod-like receptor family pyrin domain containing 3 (NLRP3) inflammasome, leading to decreased uncoupling protein 1 (UCP1) expression and diminishes energy expenditure. Pink1 deficiency also promotes mtDNA release and subsequent activation of the cyclic GMP-AMP synthase (cGAS)-STING pathway in heart tissue, leading to exacerbated systematic inflammation, which may ultimately contribute to obesity. Conversely, ablation of Atg5/Atg12 inhibits mitophagy and restrains beige-to-white fat transition, revealing a negative role of mitophagy in energy consumption. Atg7 deficiency alleviates obesity by inhibiting adipogenesis.
Paper: Macrophage and Adipocyte Mitochondrial Dysfunction in Obesity-Induced Metabolic Diseases. Liwen Wang, et al. World J Mens Health. 2021 Oct;39(4):606-614. PMC8443980, F1
Pathway figure: Macrophage and Adipocyte Mitochondrial Dysfunction in Obesity-Induced Metabolic Diseases
